Organism: Acidovorax ebreus (strain TPSY) (Diaphorobacter sp. (strain TPSY))

Sub-pathway: 3-deoxy-D-manno-octulosonate from D-ribulose 5-phosphate
Step 2 of 3: 2-dehydro-3-deoxyphosphooctonate aldolase, gene kdsA (Dtpsy_0914), UniProt B9MEQ6, EC 2.5.1.55
  D-arabinose 5-phosphate + phosphoenolpyruvate + H2O = 3-deoxy-alpha-D-manno-2-octulosonate-8-phosphate + phosphate [RHEA:14053]
  Location: Cytoplasm
  Evidence for the pathway: by sequence model

Pathway: 3-deoxy-D-manno-octulosonate biosynthesis (carbohydrate biosynthesis) in Acidovorax ebreus (strain TPSY) (Diaphorobacter sp. (strain TPSY)).
